cyanopindolol
Homo sapiens, Comparative Toxicogenomics Database, MeSH C047975

Cyanopindolol binds to protein:
- ADRB1, ADRB2 (PMID 12535855)
- ADRB3 (PMID 10344530)

Interactions in context:
- 3-(2-ethylphenoxy)-1-(1,2,3,4-tetrahydronaphth-1-ylamino)-2-propanol oxalate inhibits the reaction [cyanopindolol binds to ADRB1 protein] (PMID 14730417)
- Albuterol inhibits the reaction [cyanopindolol binds to ADRB1 protein] (PMID 14730417)
- Alprenolol inhibits the reaction [cyanopindolol binds to ADRB1 protein] (PMID 14730417)
- Atenolol inhibits the reaction [cyanopindolol binds to ADRB1 protein] (PMID 14730417)
- Bisoprolol inhibits the reaction [cyanopindolol binds to ADRB1 protein] (PMID 12535855, 14730417)
- BRL 37344 inhibits the reaction [cyanopindolol binds to ADRB1 protein] (PMID 14730417)
- broxaterol inhibits the reaction [cyanopindolol binds to ADRB1 protein] (PMID 14730417)
- Carvedilol inhibits the reaction [cyanopindolol binds to ADRB1 protein] (PMID 12535855, 14730417)
- CGP 12177 inhibits the reaction [cyanopindolol binds to ADRB1 protein] (PMID 14730417)
- CGP 20712A inhibits the reaction [cyanopindolol binds to ADRB1 protein] (PMID 14730417)
- Epinephrine inhibits the reaction [cyanopindolol binds to ADRB1 protein] (PMID 14730417)
- Fenoterol inhibits the reaction [cyanopindolol binds to ADRB1 protein] (PMID 14730417)
- Formoterol Fumarate inhibits the reaction [cyanopindolol binds to ADRB1 protein] (PMID 14730417)
- ICI 118551 inhibits the reaction [cyanopindolol binds to ADRB1 protein] (PMID 14730417)
- Isoproterenol inhibits the reaction [cyanopindolol binds to ADRB1 protein] (PMID 14730417)
- Metoprolol inhibits the reaction [cyanopindolol binds to ADRB1 protein] (PMID 14730417)
- Nebivolol inhibits the reaction [cyanopindolol binds to ADRB1 protein] (PMID 12535855)
- Norepinephrine inhibits the reaction [cyanopindolol binds to ADRB1 protein] (PMID 14730417)
- Pindolol inhibits the reaction [cyanopindolol binds to ADRB1 protein] (PMID 14730417)
- Propranolol inhibits the reaction [cyanopindolol binds to ADRB1 protein] (PMID 14730417)
- Salmeterol Xinafoate inhibits the reaction [cyanopindolol binds to ADRB1 protein] (PMID 14730417)
- Terbutaline inhibits the reaction [cyanopindolol binds to ADRB1 protein] (PMID 14730417)
- 3-(2-ethylphenoxy)-1-(1,2,3,4-tetrahydronaphth-1-ylamino)-2-propanol oxalate inhibits the reaction [cyanopindolol binds to ADRB2 protein] (PMID 14730417)
- Albuterol inhibits the reaction [cyanopindolol binds to ADRB2 protein] (PMID 14730417)
- Alprenolol inhibits the reaction [cyanopindolol binds to ADRB2 protein] (PMID 14730417)
- Atenolol inhibits the reaction [cyanopindolol binds to ADRB2 protein] (PMID 14730417)
- Bisoprolol inhibits the reaction [cyanopindolol binds to ADRB2 protein] (PMID 14730417)
- BRL 37344 inhibits the reaction [cyanopindolol binds to ADRB2 protein] (PMID 14730417)
- broxaterol inhibits the reaction [cyanopindolol binds to ADRB2 protein] (PMID 14730417)
- Carvedilol inhibits the reaction [cyanopindolol binds to ADRB2 protein] (PMID 12535855, 14730417)
- CGP 12177 inhibits the reaction [cyanopindolol binds to ADRB2 protein] (PMID 14730417)
- CGP 20712A inhibits the reaction [cyanopindolol binds to ADRB2 protein] (PMID 14730417)
- Epinephrine inhibits the reaction [cyanopindolol binds to ADRB2 protein] (PMID 14730417)
- Fenoterol inhibits the reaction [cyanopindolol binds to ADRB2 protein] (PMID 14730417)
- Formoterol Fumarate inhibits the reaction [cyanopindolol binds to ADRB2 protein] (PMID 14730417)
- ICI 118551 inhibits the reaction [cyanopindolol binds to ADRB2 protein] (PMID 14730417)
- Isoproterenol inhibits the reaction [cyanopindolol binds to ADRB2 protein] (PMID 14730417)
- Metoprolol inhibits the reaction [cyanopindolol binds to ADRB2 protein] (PMID 14730417)
- Norepinephrine inhibits the reaction [cyanopindolol binds to ADRB2 protein] (PMID 14730417)
- Pindolol inhibits the reaction [cyanopindolol binds to ADRB2 protein] (PMID 14730417)
- Propranolol inhibits the reaction [cyanopindolol binds to ADRB2 protein] (PMID 14730417)
- Salmeterol Xinafoate inhibits the reaction [cyanopindolol binds to ADRB2 protein] (PMID 14730417)
- Terbutaline inhibits the reaction [cyanopindolol binds to ADRB2 protein] (PMID 14730417)
- 3-(2-ethylphenoxy)-1-(1,2,3,4-tetrahydronaphth-1-ylamino)-2-propanol oxalate inhibits the reaction [cyanopindolol binds to ADRB3 protein] (PMID 10344530, 14730417)
- Albuterol inhibits the reaction [cyanopindolol binds to ADRB3 protein] (PMID 14730417)
- Alprenolol inhibits the reaction [cyanopindolol binds to ADRB3 protein] (PMID 14730417)
- Atenolol inhibits the reaction [cyanopindolol binds to ADRB3 protein] (PMID 14730417)
- Bisoprolol inhibits the reaction [cyanopindolol binds to ADRB3 protein] (PMID 14730417)
- BRL 37344 inhibits the reaction [cyanopindolol binds to ADRB3 protein] (PMID 14730417)
- broxaterol inhibits the reaction [cyanopindolol binds to ADRB3 protein] (PMID 14730417)
- Carvedilol inhibits the reaction [cyanopindolol binds to ADRB3 protein] (PMID 14730417)
- CGP 12177 inhibits the reaction [cyanopindolol binds to ADRB3 protein] (PMID 14730417)
- CGP 20712A inhibits the reaction [cyanopindolol binds to ADRB3 protein] (PMID 14730417)
- Epinephrine inhibits the reaction [cyanopindolol binds to ADRB3 protein] (PMID 14730417)
- Fenoterol inhibits the reaction [cyanopindolol binds to ADRB3 protein] (PMID 14730417)
- Formoterol Fumarate inhibits the reaction [cyanopindolol binds to ADRB3 protein] (PMID 14730417)
- ICI 118551 inhibits the reaction [cyanopindolol binds to ADRB3 protein] (PMID 14730417)
- Isoproterenol inhibits the reaction [cyanopindolol binds to ADRB3 protein] (PMID 14730417)
- Metoprolol inhibits the reaction [cyanopindolol binds to ADRB3 protein] (PMID 14730417)
- Norepinephrine inhibits the reaction [cyanopindolol binds to ADRB3 protein] (PMID 14730417)
- Pindolol inhibits the reaction [cyanopindolol binds to ADRB3 protein] (PMID 14730417)
- Propranolol inhibits the reaction [cyanopindolol binds to ADRB3 protein] (PMID 14730417)
- Salmeterol Xinafoate inhibits the reaction [cyanopindolol binds to ADRB3 protein] (PMID 14730417)
- Terbutaline inhibits the reaction [cyanopindolol binds to ADRB3 protein] (PMID 14730417)
